Organism: Berkleasmium sp. Dzf12

Genes, in cluster order
- bdp (WYV77106.1; 198 aa, -): prefoldin Bdp
- bdpks (WYV77107.1; 2159 aa, -): polyketide synthase Bdpks
- bdu3 (WYV77108.1; 131 aa, +): hypothetical protein Bdu3
- bdtf (WYV77109.1; 1011 aa, +): transcription factor Bdtf
- bdr (WYV77110.1; 267 aa, +): short-chain dehydrogenase/reductase Bdr

References: PMID 38581278

The cluster makes 1,8-dihydroxynaphthalene (FunBGCs FBGC00729).